EC 3.4.11.6: aminopeptidase B (BRENDA) (part 5 of 6)
Reaction: release of N-terminal Arg and Lys from oligopeptides when P1' is not Pro. Also acts on arylamides of Arg and Lys

Source tissue:
- developmental expression and activity pattern of Ap-B, in-situ hydridization, overview; Rattus norvegicus [Piesse 2004]
- the enzyme is up-regulated during long-term activation of normal and lymphoma T-cells; Homo sapiens [Foulon 2004]
- tissue distribution of enzyme activity, overview; Rattus norvegicus, Oncorhynchus mykiss, Sparus aurata [Agirregoitia 2005]
- ubiquitous tissue distribution, expression level is tissue- and cell-type-dependent; Homo sapiens [Cadel 2004]
- wide tissue distribution, expression level is tissue- and cell-type-dependent; Rattus norvegicus [Cadel 2004]
- A-375 cell; Homo sapiens [Saitoh 2006]
- adrenal gland; Rattus norvegicus [Gasparello-Clemente 2003, Hui 2006]
- adrenal medulla; Rattus norvegicus, Bos taurus [Hwang 2007]
- AML cell; Homo sapiens [Zhang 2017]
- B-cell; Homo sapiens [Qu 2007]
- BE(2)-M17 cell (neuroblastoma cell line); Homo sapiens [Foulon 2004, Cadel 2004]
- blood plasma; Rattus norvegicus, Oncorhynchus mykiss, Sparus aurata [Agirregoitia 2005]
- brain; Rattus norvegicus, Capra aegagrus [Hwang 2007, Hui 2006, Bogra 2009a, Bogra 2009b]
- brain (cortex and anterior brain, striatum and middle brain, posterior brain); Rattus norvegicus, Oncorhynchus mykiss, Sparus aurata [Agirregoitia 2005]
- brain (highest enzyme activity); Rattus norvegicus [Cadel 2004]
- Caco-2 cell (colorectal adenocarcinoma cell line); Homo sapiens [Cadel 2004]
- cell culture; Mus musculus [Herranz 1991]
- cerebellum; Rattus norvegicus, Oncorhynchus mykiss, Sparus aurata [Agirregoitia 2005, Hui 2006]
- cerebral cortex; Homo sapiens, Rattus norvegicus [Lauffart 1988b, Hui 2006]
- culture filtrate; Aspergillus flavus, Aspergillus parasiticus [Sharma 1989]
- DAUDI cell (B-cell line); Homo sapiens [Cadel 2004]
- digestive tract (high enzyme activity); Homo sapiens [Cadel 2004]
- duodenum; Rattus norvegicus [Hirose 2006]
- Ehrlich ascites carcinoma cell; Mus musculus [Schmidt 1988]
- embryo; Rattus norvegicus, Homo sapiens [Piesse 2004, Cadel 2004]
- epididymis; Rattus norvegicus [Foulon 2004, Cadel 2004]
- erythrocyte; Homo sapiens, Rattus norvegicus [Soederling 1983a, Soederling 1983b, Soederling 1982, Maekinen 1971]
- fibroblast (cardiac, ventricular); Rattus norvegicus [Petrov 2004]
- germ cell; Rattus norvegicus [Cadel 2004]
- GH3 cell (pituitary tumor-derived cell line); Rattus norvegicus [Foulon 2004, Cadel 2004]
- gill; Oncorhynchus mykiss, Sparus aurata [Agirregoitia 2005]
- gingiva; Homo sapiens [Maekinen 1970a]
- heart; Rattus norvegicus [Foulon 2004, Gasparello-Clemente 2003, Cadel 2004]
- heart (cardiac ventricular fibroblastic cell); Rattus norvegicus [Petrov 2004]
- HeLa cell; Homo sapiens [Cadel 2004]
- hippocampus; Rattus norvegicus [Hui 2006]
- HL-60 cell (neutrophilic promyelocyte cell line); Homo sapiens [Cadel 2004]
- human umbilical vein endothelial cell (i.e. HUVEC); Homo sapiens [Saitoh 2006]
- hypothalamus; Rattus norvegicus [Hwang 2007, Hui 2006]
- intestine; Rattus norvegicus [Hui 2006]
- JURKAT cell; Homo sapiens [Belbacene 1993]
- JURKAT cell (T-lymphoma cell line); Homo sapiens [Foulon 2004]
- JURKAT cell (lymphoma cell line); Homo sapiens [Cadel 2004]
- K-562 cell (chronic); Homo sapiens [Yamada 1994]
- K-562 cell (chronic myeloid leukemia cell line); Homo sapiens [Foulon 2004, Cadel 2004]
- kidney; Rattus norvegicus, Oncorhynchus mykiss, Sparus aurata [Foulon 2004, Agirregoitia 2005, Cadel 2004, Hui 2006]
- kidney (cell culture, tumor cells); Rattus norvegicus, Canis lupus familiaris, Platyrrhini [Aoyagi 1976]
- kidney (cortex and medulla); Rattus norvegicus [Gasparello-Clemente 2003]
- kidney (high enzyme activity); Homo sapiens [Cadel 2004]
- large intestine; Rattus norvegicus [Foulon 2004, Cadel 2004]
- leukocyte; Homo sapiens [Mendz 1989, Tanioka 2003]
- leukocyte (peripheral, high enzyme activity); Homo sapiens [Cadel 2004]
- Leydig cell; Rattus norvegicus [Foulon 2004, Cadel 2004]
- liver; Bos taurus, Homo sapiens, Rattus norvegicus, Sus scrofa [Blahovec 1985, Soederling 1983a, Kawata 1980a, Kawata 1980b, Suda 1976, Mäkinen 1972, Maekinen 1972, Maekinen 1971, Maekinen 1970b, Maekinen 1967a, Maekinen 1967b, Hopsu 1966a, Hopsu-Havu 1967, Fukasawa 1996, Foulon 2004, Cadel 2004, Hui 2006]
- liver (fetal); Homo sapiens, Rattus norvegicus [Soederling 1983b]
- liver (high enzyme activity); Homo sapiens [Cadel 2004]
- lung; Rattus norvegicus [Foulon 2004, Agirregoitia 2005, Gasparello-Clemente 2003, Cadel 2004]
- lung (highest enzyme activity); Homo sapiens [Cadel 2004]
- lymphoblastoid cell line; Homo sapiens [Qu 2007]
- medulla oblongata; Rattus norvegicus [Hui 2006]
- midbrain; Rattus norvegicus [Hui 2006]
- MOLT-4 cell (T-cell line); Homo sapiens [Foulon 2004, Cadel 2004]
- Mrc5 cell (lung cell line); Homo sapiens [Foulon 2004, Cadel 2004]
- muscle; Rattus norvegicus [Foulon 2004, Cadel 2004, Hui 2006]
- mycelium; Aspergillus flavus, Aspergillus parasiticus [Sharma 1989]
- neuronal cell (retinal); Rattus norvegicus [Piesse 2004]
- neutrophil; Homo sapiens [Lu 2017]
- pancreas; Rattus norvegicus [Foulon 2004, Hwang 2007, Hui 2006]
- pancreas (high enzyme activity); Homo sapiens, Rattus norvegicus [Cadel 2004]
- PC-12 cell (adrenal pheochromocytoma cell line); Rattus norvegicus [Foulon 2004, Cadel 2004]
- periodontal ligament (enzyme probably derived from blood); Homo sapiens [Maekinen 1970a]
- peritubular cell (somatic, testis); Rattus norvegicus [Cadel 2004]
- pituitary gland; Rattus norvegicus, Oncorhynchus mykiss, Sparus aurata, Bos taurus [Foulon 2004, Agirregoitia 2005, Hwang 2007, Hui 2006]
- pituitary gland (intermediate lobe); Bos taurus [Cadel 2004]
- pituitary gland cell line (primary pituitary gland cell line); Rattus norvegicus [Foulon 2004]
- placenta; Homo sapiens [Fukasawa 1996, Nagata 1991]
- placenta (high enzyme activity); Homo sapiens [Cadel 2004]
- RAJI cell (lymphoblast-like cell line); Homo sapiens [Cadel 2004]
- REC-1 cell; Homo sapiens [Pinyol 2007]
- renal cortex; Rattus norvegicus [Gasparello-Clemente 2003]
- renal medulla; Rattus norvegicus [Gasparello-Clemente 2003]
- retina (enzyme expression from embryo to adult rat, neuronal cell, developmental distribution, overview); Rattus norvegicus [Piesse 2004]
- salivary gland (high enzyme activity); Homo sapiens [Cadel 2004]
- Sertoli cell; Rattus norvegicus [Cadel 2004]
- serum; Rattus norvegicus [Hui 2006]
- skeletal muscle; Homo sapiens, Sus scrofa [Ishiura 1987, Toldra 1996, Flores 1998]
- small intestine; Rattus norvegicus [Foulon 2004, Cadel 2004]
- spermatid (late); Rattus norvegicus [Cadel 2004]
- spermatozoon; Rattus norvegicus [Foulon 2004]
- spleen; Rattus norvegicus [Foulon 2004, Hui 2006]
- spleen (high enzyme activity); Homo sapiens, Rattus norvegicus [Cadel 2004]
- spore; Vittaforma corneae [Millership 2002]
- stomach (high enzyme activity); Rattus norvegicus [Cadel 2004]
- synovia; Homo sapiens, Rattus norvegicus [Soederling 1983b]
- T-lymphocyte; Homo sapiens [Foulon 2004, Cadel 2004]
- testis; Rattus norvegicus [Cadel 1995, Pham 2007, Hui 2006]
- testis (highest enzyme activity, mainly expressed in late spermatids during maturation); Rattus norvegicus [Foulon 2004, Cadel 2004]
- testis (ocurrence of enzyme dependent on development of spermatides); Rattus norvegicus [Matsuzawa 1983]
- testis involvement in secretory pathway; Rattus norvegicus [Cadel 1997]
- THP-1 cell; Homo sapiens [Zhang 2017]
- uterus (high enzyme activity); Homo sapiens [Cadel 2004]

Post-translational modification:
- glycoprotein (contains high mannose-type sugar chains); Homo sapiens [Tanioka 2003]
- no glycoprotein; Mus musculus, Homo sapiens, Rattus norvegicus, Bos taurus [Cadel 2004]

Variants:
- immobilization of enzyme with 1% CaCl2 and 2.5% alginate, increase of in stability for immobilized enzyme; Capra aegagrus [Bogra 2009a]
- D315N (decreased activity compared to the wild type enzyme); Rattus norvegicus [Fukasawa 2006]
- D405N (decreased activity compared to the wild type enzyme); Rattus norvegicus [Fukasawa 2006]
- D406N (decreased activity compared to the wild type enzyme); Rattus norvegicus [Fukasawa 2006]
- E256Q (decreased activity compared to the wild type enzyme); Rattus norvegicus [Fukasawa 2006]
- E260Q (decreased activity compared to the wild type enzyme); Rattus norvegicus [Fukasawa 2006]
- E267Q (decreased activity compared to the wild type enzyme); Rattus norvegicus [Fukasawa 2006]
- E268Q (decreased activity compared to the wild type enzyme); Rattus norvegicus [Fukasawa 2006]
- E300Q (no activity); Rattus norvegicus [Fukasawa 2006]
- E326A (inactive); Rattus norvegicus [Pham 2007]
- E326D (inactive); Rattus norvegicus [Pham 2007]
- E326H (inactive); Rattus norvegicus [Pham 2007]
- E326Q (inactive); Rattus norvegicus [Pham 2007]
- E348A (inactive); Rattus norvegicus [Pham 2007]
- E348D (inactive); Rattus norvegicus [Pham 2007]
- E348E (inactive); Rattus norvegicus [Pham 2007]
- E348H (inactive); Rattus norvegicus [Pham 2007]
- E348Q (inactive); Rattus norvegicus [Pham 2007]
- E387Q (increased activity compared to the wild type enzyme); Rattus norvegicus [Fukasawa 2006]
- E388Q (decreased activity compared to the wild type enzyme); Rattus norvegicus [Fukasawa 2006]
- E410Q (decreased activity compared to the wild type enzyme); Rattus norvegicus [Fukasawa 2006]
- E414Q (decreased activity compared to the wild type enzyme); Rattus norvegicus [Fukasawa 2006]
- F297A (the mutant shows no activity with kallidin or [Arg0]-Met-enkephalin); Homo sapiens [Ohnishi 2015]
- F297Y (the mutation causes a significant decrease in hydrolytic activity toward synthetic and peptide substrates (13fold and 15fold lower catalytic efficiencies with L-Arg-7-amido-4-methylcoumarin and L-Lys-7-amido-4-methylcoumarin, respectively. No activity with kallidin or [Arg0]-Met-enkephalin) as well as chloride anion sensitivity); Homo sapiens [Ohnishi 2015]
- H325A (inactive); Rattus norvegicus [Pham 2007]
- H325F (inactive); Rattus norvegicus [Pham 2007]
- H325Y (inactive); Rattus norvegicus [Pham 2007]
- H329A (inactive); Rattus norvegicus [Pham 2007]
- H329F (inactive); Rattus norvegicus [Pham 2007]
- H329Y (inactive); Rattus norvegicus [Pham 2007]
- Q169E (mutant shows no activity); Homo sapiens [Ogawa 2014]
- Q169N (mutant shows a significant decrease in hydrolytic activity toward the fluorescent substrate Lys-4-methylcoumaryl-7-amide (MCA). Mutant shows an increase in IC50 values of inhibitors that interact with the catalytic pocket of aminopeptidase B. Km (Arg 4-methylcoumarin 7-amide) similar to wild-type, kcat (Arg 4-methylcoumarin 7-amide) decreased compared to wild-type. Km (Lys 4-methylcoumarin 7-amide) increased compared to wild-type, kcat (Lys 4-methylcoumarin 7-amide) decreased compared to wild-type); Homo sapiens [Ogawa 2014]
- Y229H (Km and kcat (L-Arg-2-naphthylamide) decreased compared to wild-type); Rattus norvegicus [Cadel 2015]
- Y409F (Km and kcat (L-Arg-2-naphthylamide) decreased compared to wild-type); Rattus norvegicus [Cadel 2015]
- Y441F (Km and kcat (L-Arg-2-naphthylamide) decreased compared to wild-type); Rattus norvegicus [Cadel 2015]

Subunits:
- LTA4H folds into three domains and creates a deep cleft harboring the catalytic Zn2+ site, forming the active site with an L-shaped hydrophobic pocket deep into the protein; Homo sapiens [Lu 2017]
- x * 110000, reducing SDS-PAGE; Toxoplasma gondii [Berthonneau 2000]
- x * 74000, SDS-PAGE; Homo sapiens [Ohnishi 2015]
- dimer (2 * 58000, SDS-PAGE); Ustilago maydis [Mercado-Flores 2004]
- monomer; Homo sapiens, Capra aegagrus [Fukasawa 1996, Bogra 2009b]
- monomer (1 * 70000, SDS-PAGE); Streptococcus gordonii [Goldstein 2002]
- monomer (1 * 71000, SDS-PAGE); Colwellia psychrerythraea [Huston 2004]
- monomer (1 * 72000, SDS-PAGE); Rattus norvegicus [Cadel 1995, Fukasawa 1996, Pham 2007]
- monomer (1 * 72000, testis enzyme); Rattus norvegicus [Cadel 2004]
- monomer (1 * 73000, SDS-PAGE); Homo sapiens [Yamada 1994]
- monomer (1 * 95500, liver enzyme, 1 * 72300, testis enzyme); Rattus norvegicus [Foulon 2004]
- monomer (1 * ?, enzyme I, SDS-PAGE); Streptococcus mitis [Hiraoka 1983]
- oligomer (x * 86000, SDS-PAGE); Capnocytophaga granulosa [Ohishi 2005]
- polymer (? * 83000, SDS-PAGE); Homo sapiens [Nagata 1991]
- tetramer (4 * 25500, SDS-PAGE after treatment with mercaptoethanol); Homo sapiens [Soederling 1982]
- trimer (3 * 60000, SDS-PAGE); Latilactobacillus sakei [Sanz 2002]

Molecular weight:
- 105000 Da (gel filtration); Homo sapiens [Soederling 1982]
- 110000 Da (gel filtration); Ustilago maydis [Mercado-Flores 2004]
- 110000 Da (x * 110000, reducing SDS-PAGE); Toxoplasma gondii [Berthonneau 2000]
- 180000 Da (gel filtration); Latilactobacillus sakei [Sanz 2002]
- 220000 Da (gel filtration); Homo sapiens [Nagata 1991]
- 25500 Da (4 * 25500, SDS-PAGE after treatment with mercaptoethanol); Homo sapiens [Soederling 1982]
- 270000 Da (gel filtration); Capnocytophaga granulosa [Ohishi 2005]
- 360000 Da (gel filtration, enzyme II); Streptococcus mitis [Hiraoka 1983]
- 52000-58000 Da (gel filtration); Sus scrofa [Kawata 1980a]
- 52000-58000 Da (gel filtration, comparison with enzyme from other sources); Bos taurus [Blahovec 1985]
- 52000-58000 Da (gel filtration, enzyme I); Streptococcus mitis [Hiraoka 1983]
- 58000 Da (2 * 58000, SDS-PAGE); Ustilago maydis [Mercado-Flores 2004]
- 60000 Da (3 * 60000, SDS-PAGE); Latilactobacillus sakei [Sanz 2002]
- 62000 Da (gel filtration); Rattus norvegicus [Hui 2006]
- 64000 Da (gel filtration); Streptococcus gordonii [Goldstein 2002]
- 70000 Da (1 * 70000, SDS-PAGE); Streptococcus gordonii [Goldstein 2002]
- 71000 Da (gel filtration); Colwellia psychrerythraea [Huston 2004]
- 72000 Da (1 * 72000, SDS-PAGE); Rattus norvegicus [Cadel 1995, Fukasawa 1996]
- 72000 Da (1 * 72000, testis enzyme); Rattus norvegicus [Cadel 2004]
- 72000 Da (SDS-PAGE); Rattus norvegicus [Pham 2007]
- 72000-75000 Da; Homo sapiens [Fukasawa 1996]
- 72000-75000 Da (SDS-PAGE, HPLC); Homo sapiens [Ishiura 1987]
- 72000-75000 Da (gel filtration); Homo sapiens, Rattus norvegicus [Lauffart 1988a, Mantle 1984, Cadel 1995, Fukasawa 1996, Belbacene 1993]
- 72000-75000 Da (non-denaturing PAGE); Homo sapiens [Yamada 1994]
- 72100 Da (calculated from amino acid sequence); Bos taurus [Hwang 2007]
- 72300 Da (1 * 95500, liver enzyme, 1 * 72300, testis enzyme); Rattus norvegicus [Foulon 2004]
- 72550 Da (deduced from amino acid sequence); Rattus norvegicus [Fukasawa 2006]
- 73000 Da (1 * 73000, SDS-PAGE); Homo sapiens [Yamada 1994]
- 73000 Da (SDS-PAGE); Pseudoxanthomonas mexicana [Sakamoto 2014]
- 74000 Da (SDS-PAGE); Rattus norvegicus, Bos taurus [Hwang 2007]
- 74000 Da (in the absence of ZnCl2, SDS-PAGE, after incubation with trypsin); Rattus norvegicus [Hwang 2008]
- 78000 Da (native PAGE); Vittaforma corneae [Millership 2002]
- 79700 Da (SDS-PAGE); Capra aegagrus [Bogra 2009b]
- 80200 Da (Sephadex G-200); Capra aegagrus [Bogra 2009b]
- 83000 Da (? * 83000, SDS-PAGE); Homo sapiens [Nagata 1991]
- 86000 Da (x * 86000, SDS-PAGE); Capnocytophaga granulosa [Ohishi 2005]
- 95000 Da (gel filtration); Rattus norvegicus [Maekinen 1971, Hopsu 1966a]
- 95500 Da (1 * 95500, liver enzyme, 1 * 72300, testis enzyme); Rattus norvegicus [Foulon 2004]
- 97400 Da (SDS-PAGE); Capra aegagrus [Bogra 2009a]

pH optimum:
- 5; Latilactobacillus sakei [Sanz 2002]
- 5.5-6.5; Rattus norvegicus, Bos taurus [Hwang 2007]
- 6.5; Homo sapiens, Streptococcus gordonii, Capnocytophaga granulosa [Mantle 1984, Goldstein 2002, Ohishi 2005]
- 6.5 (assay at); Rattus norvegicus [Gasparello-Clemente 2003]
- 6.8; Aspergillus parasiticus [Sharma 1989]
- 7; Homo sapiens, Rattus norvegicus, Ustilago maydis [Ishiura 1987, Hopsu 1966b, Yamada 1994, Mercado-Flores 2004, Foulon 2004, Cadel 2004]
- 7.2; Homo sapiens, Streptococcus sanguinis [Nagata 1991, Floderus 1990]
- 7.2 (assay at); Colwellia psychrerythraea, Rattus norvegicus [Huston 2004, Petrov 2004]
- 7.2 (presence of 0.2 M added Cl-); Homo sapiens [Soederling 1982]
- 7.4; Homo sapiens, Toxoplasma gondii, Capra aegagrus [Fukasawa 1996, Berthonneau 2000, Bogra 2009b]
- 7.4 (assay at); Rattus norvegicus, Homo sapiens [Piesse 2004, Ogawa 2014, Cadel 2015]
- 7.4 (free enzyme); Capra aegagrus [Bogra 2009a]
- 7.5; Sus scrofa, Rattus norvegicus [Kawata 1980a, Hui 2006]
- 7.5 (activity assay); Rattus norvegicus [Hirose 2006]
- 7.5 (assay at); Homo sapiens [Zhang 2017]
- 7.5 (without added Cl-); Homo sapiens [Soederling 1982]
- 7.8 (immobilized enzyme); Capra aegagrus [Bogra 2009a]
- 8.4; Bacillus subtilis [Fundoiano-Hershcovitz 2005]

pH range:
- broad activity range; Rattus norvegicus [Foulon 2004, Cadel 2004]
- 4.5-5.5 (pH 4.5: about 80% of maximal activity, pH 5.5: about 25% of maximal activity, activity is negligible at pH values beyond pH 4.0 and pH 6.0); Latilactobacillus sakei [Sanz 2002]
- 5-7; Rattus norvegicus, Bos taurus [Hwang 2007]
- 5-9; Rattus norvegicus [Hui 2006]
- 5.5-8.25; Rattus norvegicus [Cadel 1995]
- 6-9 (pH profile); Toxoplasma gondii [Berthonneau 2000]
- 7-9 (narrow pH-optimum); Ustilago maydis [Mercado-Flores 2004]
- 7.5-9.5; Pisum sativum [Cook 1997]

Temperature optimum:
- the enzyme is cold-active; Colwellia psychrerythraea [Huston 2004]
- 20 °C (assay at); Colwellia psychrerythraea [Huston 2004]
- 22 °C (assay at room temperature); Homo sapiens [Zhang 2017]
- 25 °C (activity assay); Rattus norvegicus [Hirose 2006]
- 28-32 °C; Rattus norvegicus [Maekinen 1971]
- 30 °C (assay at); Bacillus subtilis [Fundoiano-Hershcovitz 2005]
- 35 °C; Ustilago maydis [Mercado-Flores 2004]
- 37 °C; Aspergillus parasiticus, Pisum sativum, Latilactobacillus sakei [Sharma 1989, Cook 1997, Sanz 2002]
- 37 °C (assay at); Rattus norvegicus, Vittaforma corneae, Capnocytophaga granulosa, Homo sapiens [Petrov 2004, Piesse 2004, Millership 2002, Ohishi 2005, Gasparello-Clemente 2003, Ogawa 2014, Cadel 2015]
- 37 °C (in vivo assay at); Homo sapiens [Saitoh 2006]
- 45 °C (free enzyme); Capra aegagrus [Bogra 2009a]
- 50 °C (immobilized enzyme); Capra aegagrus [Bogra 2009a]

References:
[Sharma 1989] Sharma, A.; Padwal-Desai, S.R.; Ninjoor, V. Intracellular hydrolases of Aspergillus parasiticus and Aspergillus flavus (1989), Biochem. Biophys. Res. Commun., 159, 464-471.
[Mendz 1989] Mendz, G.L.; McCall, M.N.; Kuchel, P.W. Characterization of leukocyte enzymes involved in the release of amino acids in incubated blood cell lysates (1989), J. Biol. Chem., 264, 2108-2117.
[Schmidt 1988] Schmidt, U.; Weller, D.; Holder, A.; Lieberknecht, A. Total synthesis of OF4949-III, a natural inhibitor of aminopeptidase B from Ehrlich ascites carcinoma cells (1988), Tetrahedron Lett., 29, 3227-3230.
[Lauffart 1988a] Lauffart, B.; Mantle, D. Rationalization of aminopeptidase activities in human skeletal muscle soluble extract (1988), Biochim. Biophys. Acta, 956, 300-306.
[Lauffart 1988b] Lauffart, B.; McDermott, J.; Jones, P.; Mantle, D. Amino acid inhibition of aminopeptidases purified from human cerebral cortex (1988), Biochem. Soc. Trans., 16, 849-850.
[Ishiura 1987] Ishiura, S.; Yamamoto, T.; Yamamoto, M.; Nojima, M.; Aoyagi, T.; Sugita, H. Human skeletal muscle contains two major aminopeptidases: an anion-activated aminopeptidase B and an aminopeptidase M-like enzyme (1987), J. Biochem., 102, 1023-1031.
[Blahovec 1985] Blahovec, J.; Bartik, M.; Kasafirek, E. Isolation and partial characterization of bovine liver aminopeptidase B (1985), Collect. Czech. Chem. Commun., 50, 1249-1257.
[Mantle 1984] Mantle, D.; Lauffart, B.; Pennington, R.J.T. Purification and partial characterization of arginine aminopeptidases from human skeletal muscle (1984), Biochem. Soc. Trans., 12, 826-827.
[Hiraoka 1983] Hiraoka, B.Y.; Fukasawa, K.; Harada, M. Purification and characterization of two novel arginine aminopeptidases from Streptococcus mitis ATCC 9811 (1983), J. Biochem., 94, 1201-1208.
[Matsuzawa 1983] Matsuzawa, T.; Hatsugai, M. Effect of age on the activity of rat testicular arginine-aminopeptidase (1983), Experientia, 39, 388-389.
[Soederling 1983a] Soederling, E.; Mäkinen, K.K. Modification of the Cl- -activated arginine aminopeptidases from rat liver and human erythrocytes: a comparative study (1983), Arch. Biochem. Biophys., 220, 11-21.
[Soederling 1983b] Soederling, E. Substrate specificities of Cl- -activated arginine aminopeptidases from human and rat origin (1983), Arch. Biochem. Biophys., 220, 1-10.
[Soederling 1982] Soederling, E. Effect of Cl- on the function of the Cl- -activated arginine aminopeptidase purified from human erythrocytes (1982), Arch. Biochem. Biophys., 216, 105-115.
[Kawata 1980a] Kawata, S.; Takayama, S.; Ninimiya, K.; Makisumi, S. Purification and some properties of porcine liver aminopeptidase B (1980), J. Biochem., 88, 1025-1032.
[Kawata 1980b] Kawata, S.; Takayama, S.; Ninomiya, K.; Makisumi, S. Porcine liver aminopeptidase B. Substrate specificity and inhibition by amino acids (1980), J. Biochem., 88, 1601-1605.
[Aoyagi 1976] Aoyagi, T.; Suda, H.; Nagai, M.; Ogawa, K.; Suzuki, J.; Takeuchi, T.; Umezawa, H. Aminopeptidase activities on the surface of mammalian cells (1976), Biochim. Biophys. Acta, 452, 131-143.
[Suda 1976] Suda, H.; Aoyagi, T.; Takeuchi, T.; Umezawa, H. Inhibition of aminopeptidase B and leucine aminopeptidase by bestatin and its stereoisomer (1976), Arch. Biochem. Biophys., 177, 196-200.
[Mäkinen 1972] Mäkinen, P.L.; Mäkinen, K.K. Fractionation and properties of aminopeptidase B during purification and storage (1972), Int. J. Pept. Protein Res., 4, 241-255.
[Maekinen 1972] Maekinen, K.K. Evidence for the aggregation of aminopeptidase B during storage and breakdown of the aggregate by substrate and serum albumin (1972), Biochim. Biophys. Acta, 271, 413-418.
[Maekinen 1971] Maekinen, K.K.; Maekinen, P.L. Evidence on erythrocyte aminopeptidase B (1971), Int. J. Pept. Protein Res., 111, 41-47.
[Maekinen 1970a] Maekinen, K.K.; Paunio, K.U. Demonstration of aminopeptidase B in human periodontal tissues (1970), Acta Chem. Scand., 24, 1103-1104.
[Maekinen 1970b] Maekinen, P.L.; Raekallio, J.; Maekinen, K.K. On the localization of aminopeptidase B and separation of its two molecular forms by automated recycling chromatography (1970), Acta Chem. Scand., 24, 1101-1102.
[Maekinen 1967a] Maekinen, K.K.; Hopsu-Havu, V.K. The active centre of aminopeptidase B. I. The effects of various chemical reagents (1967), Enzymologia, 32, 333-346.
[Maekinen 1967b] Maekinen, K.K.; Hopsu-Havu, V.K. The active centre of aminopeptidase B. II. Kinetic studies (1967), Enzymologia, 32, 347-363.
[Hopsu 1966a] Hopsu, V.K.; Maekinen, K.K.; Glenner, G.G. Purification of a mammalian peptidase selective for N-terminal arginine and lysine residues: aminopeptidase B (1966), Arch. Biochem. Biophys., 114, 557-566.
[Hopsu-Havu 1967] Hopsu-Havu, V.K.; Maekinen, K.K. A simplified method for purification of rat liver aminopeptidase B (1967), Arch. Biochem. Biophys., 118, 257-258.
[Hopsu 1966b] Hopsu, V.K.; Maekinen, K.K.; Glenner, G.G. Characterization of aminopeptidase B: substrate specificity and affector studies (1966), Arch. Biochem. Biophys., 114, 567-575.
[Cadel 1995] Cadel, S.; Pierotti, A.R.; Foulon, T.; Creminon, C.; Barre, N.; Segretain, D.; Cohen, P. Aminopeptidase B in the rat testes: isolation, functional properties and cellular localization in the seminiferous tubules (1995), Mol. Cell. Endocrinol., 110, 149-160.
[Cadel 1997] Cadel, S.; Foulon, T.; Viron, A.; Balogh, A.; Midol-Monnet, S.; Noel, N.; Cohen, P. Aminopeptidase B from the rat testis is a bifunctional enzyme structurally related to leukotriene-A4 hydrolase (1997), Proc. Natl. Acad. Sci. USA, 94, 2963-2968.
[Cook 1997] Cook, M.; Adam, Z. Purification and characterization of an arginyl peptidase from the chloroplast stroma of pea seedlings (1997), Plant Physiol. Biochem., 35, 163-168.
[Toldra 1996] Toldra, F.; Falkous, G.; Flores, M.; Mantle, D. Comparison of aminopeptidase inhibition by amino acids in human and porcine skeletal muscle tissues in vitro (1996), Comp. Biochem. Physiol. B, 115, 445-450.
[Fukasawa 1996] Fukasawa, K.M.; Fukasawa, K.; Kanai, M.; Fujii, S.; Harada, M. Molecular cloning and expression of rat liver aminopeptidase B (1996), J. Biol. Chem., 271, 30731-30735.
[Yamada 1994] Yamada, M.; Sukenaga, Y.; Fujii, H.; Abe, F.; Takeuchi, T. Purification and characterization of a ubenimex (Bestatin)-sensitive aminopeptidase B-like enzyme from K562 human chronic myeloid leukemia cells (1994), FEBS Lett., 342, 53-56.
[Belbacene 1993] Belbacene, N.; Mari, B.; Rossi, B.; Auberger, P. Characterization and purification of T lymphocyte aminopeptidase B: a putative marker of T cell activation (1993), Eur. J. Immunol., 23, 1948-1955.
[Nagata 1991] Nagata, Y.; Mizutani, S.; Nomura, S.; Kurauchi, O.; Kasugai, M.; Tomoda, Y. Purification and properties of human placental aminopeptidase B (1991), Enzyme, 45, 165-173.
[Floderus 1990] Floderus, E.; Linder, L.E.; Sund, M.S. Characterization of membrane-associated arginine aminopeptidase in Streptococcus sanguis 903 (1990), Curr. Microbiol., 21, 145-149.
[Herranz 1991] Herranz, R.; Garcia-Lopez, M.T.; Perez, C. Synergistic inhibition of aminopeptidase B by penicillamine or cysteine and metallic salts (1991), Arch. Pharm., 324, 239-241.
[Flores 1998] Flores, M.; Aristoy, M.C.; Toldra, F. Feedback inhibition of porcine muscle alanyl and arginyl aminopeptidases in cured meat products (1998), J. Agric. Food Chem., 46, 4982-4986.
[Sanz 2002] Sanz, Y.; Toldra, F. Purification and characterization of an arginine aminopeptidase from Lactobacillus sakei (2002), Appl. Environ. Microbiol., 68, 1980-1987.
[Goldstein 2002] Goldstein, J.M.; Nelson, D.; Kordula, T.; Mayo, J.A.; Travis, J. Extracellular arginine aminopeptidase from Streptococcus gordonii FSS2 (2002), Infect. Immun., 70, 836-843.
[Tanioka 2003] Tanioka, T.; Hattori, A.; Masuda, S.; Nomura, Y.; Nakayama, H.; Mizutani, S.; Tsujimoto, M. Human leukocyte-derived arginine aminopeptidase. The third member of the oxytocinase subfamily of aminopeptidases (2003), J. Biol. Chem., 278, 32275-32283.
[Huston 2004] Huston, A.L.; Methe, B.; Deming, J.W. Purification, characterization, and sequencing of an extracellular cold-active aminopeptidase produced by marine psychrophile Colwellia psychrerythraea strain 34H (2004), Appl. Environ. Microbiol., 70, 3321-3328.
[Saitoh 2006] Saitoh, Y.; Koizumi, K.; Minami, T.; Sekine, K.; Sakurai, H.; Saiki, I. A derivative of aminopeptidase inhibitor (BE15) has a dual inhibitory effect of invasion and motility on tumor and endothelial cells (2006), Biol. Pharm. Bull., 29, 709-712.
[Petrov 2004] Petrov, V.V.; Fagard, R.H.; Lijnen, P.J. Arginine-aminopeptidase in rat cardiac fibroblastic cells participates in angiotensin peptide turnover (2004), Cardiovasc. Res., 61, 724-735.
[Piesse 2004] Piesse, C.; Cadel, S.; Gouzy-Darmon, C.; Jeanny, J.C.; Carriere, V.; Goidin, D.; Jonet, L.; Gourdji, D.; Cohen, P.; Foulon, T. Expression of aminopeptidase B in the developing and adult rat retina (2004), Exp. Eye Res., 79, 639-648.
[Berthonneau 2000] Berthonneau, J.; Rodier, M.H.; El Moudni, B.; Jacquemin, J.L. Toxoplasma gondii: Purification and characterization of an immunogenic metallopeptidase (2000), Exp. Parasitol., 95, 158-162.
[Mercado-Flores 2004] Mercado-Flores, Y.; Noriega-Reyes, Y.; Ramirez-Zavala, B.; Hernandez-Rodriguez, C.; Villa-Tanaca, L. Purification and characterization of aminopeptidase (pumAPE) from Ustilago maydis (2004), FEMS Microbiol. Lett., 234, 247-253.
[Fundoiano-Hershcovitz 2005] Fundoiano-Hershcovitz, Y.; Rabinovitch, L.; Shulami, S.; Reiland, V.; Shoham, G.; Shoham, Y. The ywad gene from Bacillus subtilis encodes a double-zinc aminopeptidase (2005), FEMS Microbiol. Lett., 243, 157-163.
[Foulon 2004] Foulon, T.; Cadel, S.; Piesse, C.; Cohen, P. Aminopeptidase B (2004), Handbook of Proteolytic Enzymes (Barrett, J. ; Rawlings, N. D. ; Woessner, J. F. , eds) Academic Press, 1, 328-332.
[Agirregoitia 2005] Agirregoitia, N.; Laiz-Carrion, R.; Varona, A.; Rio, M.P.; Mancera, J.M.; Irazusta, J. Distribution of peptidase activity in teleost and rat tissues (2005), J. Comp. Physiol. B, 175, 433-444.
[Millership 2002] Millership, J.J.; Chappell, C.; Okhuysen, P.C.; Snowden, K.F. Characterization of aminopeptidase activity from three species of microsporidia: Encephalitozoon cuniculi, Encephalitozoon hellem, and Vittaforma corneae (2002), J. Parasitol., 88, 843-848.
[Ohishi 2005] Ohishi, K.; Yamamoto, T.; Tomofuji, T.; Tamaki, N.; Watanabe, T. Isolation and characterization of aminopeptidase from Capnocytophaga granulosa ATCC 51502 (2005), Oral Microbiol. Immunol., 20, 67-72.
[Gasparello-Clemente 2003] Gasparello-Clemente, E.; Casis, L.; Varona, A.; Gil, J.; Irazusta, J.; Silveira, P.F. Aminopeptidases in visceral organs during alterations in body fluid volume and osmolality (2003), Peptides, 24, 1367-1372.
[Cadel 2004] Cadel, S.; Piesse, C.; Gouzy-Darmon, C.; Cohen, P.; Foulon, T. Arginyl aminopeptidase (2004), Proteases in Biology and Disease (Hooper, N. M. ; Lendeckel, U. ) Springer, 2, 113-126.
[Fukasawa 2006] Fukasawa, K.M.; Hirose, J.; Hata, T.; Ono, Y. Aspartic acid 405 contributes to the substrate specificity of aminopeptidase B (2006), Biochemistry, 45, 11425-11431.
[Hirose 2006] Hirose, J.; Ohsaki, T.; Nishimoto, N.; Matuoka, S.; Hiromoto, T.; Yoshida, T.; Minoura, T.; Iwamoto, H.; Fukasawa, K.M. Characterization of the metal-binding site in aminopeptidase B (2006), Biol. Pharm. Bull., 29, 2378-2382.
[Pinyol 2007] Pinyol, M.; Bea, S.; Pla, L.; Ribrag, V.; Bosq, J.; Rosenwald, A.; Campo, E.; Jares, P. Inactivation of RB1 in mantle-cell lymphoma detected by nonsense-mediated mRNA decay pathway inhibition and microarray analysis (2007), Blood, 109, 5422-5429.
[Pham 2007] Pham, V.L.; Cadel, M.S.; Gouzy-Darmon, C.; Hanquez, C.; Beinfeld, M.C.; Nicolas, P.; Etchebest, C.; Foulon, T. Aminopeptidase B, a glucagon-processing enzyme: site directed mutagenesis of the Zn2+-binding motif and molecular modelling (2007), BMC Biochem., 8, 21.
[Hwang 2007] Hwang, S.R.; ONeill, A.; Bark, S.; Foulon, T.; Hook, V. Secretory vesicle aminopeptidase B related to neuropeptide processing: molecular identification and subcellular localization to enkephalin- and NPY-containing chromaffin granules (2007), J. Neurochem., 100, 1340-1350.
[Qu 2007] Qu, H.Q.; Marchand, L.; Frechette, R.; Bacot, F.; Lu, Y.; Polychronakos, C. No association of type 1 diabetes with a functional polymorphism of the LRAP gene (2007), Mol. Immunol., 44, 2135-2138.
[Hui 2006] Hui, M.; Hui, K.S. A novel aminopeptidase with highest preference for lysine (2006), Neurochem. Res., 31, 95-102.
[Hwang 2008] Hwang, S.R.; Hook, V. Zinc regulation of aminopeptidase B involved in neuropeptide production (2008), FEBS Lett., 582, 2527-2531.
[Bogra 2009a] Bogra, P.; Singh, J.; Singh, H. Immobilization of goat brain aminopeptidase B in calcium alginate beads (2009), Biocatal. Biotransform., 27, 96-101.
[Bogra 2009b] Bogra, P.; Singh, J.; Singh, H. Purification and characterization of aminopeptidase B from goat brain (2009), Process Biochem., 44, 776-780.
[Sakamoto 2014] Sakamoto, Y.; Suzuki, Y.; Iizuka, I.; Tateoka, C.; Roppongi, S.; Okada, H.; Nonaka, T.; Morikawa, Y.; Nakamura, K.; Ogasawara, W.; Tanaka, N. Crystallization and preliminary X-ray crystallographic studies of dipeptidyl aminopeptidase BII from Pseudoxanthomonas mexicana WO24 (2014), Acta Crystallogr. Sect. F, 70, 221-224.
[Ogawa 2014] Ogawa, Y.; Ohnishi, A.; Goto, Y.; Sakuma, Y.; Watanabe, J.; Hattori, A.; Tsujimoto, M. Role of glutamine-169 in the substrate recognition of human aminopeptidase B (2014), Biochim. Biophys. Acta, 1840, 1872-1881.
[Cadel 2015] Cadel, S.; Darmon, C.; Pernier, J.; Herve, G.; Foulon, T. The M1 family of vertebrate aminopeptidases: Role of evolutionarily conserved tyrosines in the enzymatic mechanism of aminopeptidase B (2015), Biochimie, 109, 67-77.
[Ohnishi 2015] Ohnishi, A.; Watanabe, J.; Ogawa, Y.; Goto, Y.; Hattori, A.; Tsujimoto, M. Involvement of phenylalanine 297 in the construction of the substrate pocket of human aminopeptidase B (2015), Biochemistry, 54, 6062-6070 .
[Zhang 2017] Zhang, F.; Wu, D.; Wang, G.; Hou, S.; Ou-Yang, P.; Huang, J.; Xu, X. Synthesis and biological evaluation of novel 1,2,3-benzotriazin-4-one derivatives as leukotriene A4 hydrolase aminopeptidase inhibitors (2017), Chin. Chem. Lett., 28, 1044-1048 .
[Lu 2017] Lu, W.; Yao, X.; Ouyang, P.; Dong, N.; Wu, D.; Jiang, X.; Wu, Z.; Zhang, C.; Xu, Z.; Tang, Y.; Zou, S.; Liu, M.; Li, J.; Zeng, M.; Lin, P.; Cheng, F.; Huang, J. Drug repurposing of histone deacetylase inhibitors that alleviate neutrophilic inflammation in acute lung injury and idiopathic pulmonary fibrosis via inhibiting leukotriene A4 hydrolase and blocking LTB4 biosynthesis (2017), J. Med. Chem., 60, 1817-1828 .